Curated chemical-gene interactions, Comparative Toxicogenomics Database
Organism: Platichthys flesus

Interactions in context:
- [Polychlorinated Biphenyls co-treated with the compound] affects the activity of CAT protein (PMID 15642630)
- [Zinc co-treated with Copper co-treated with Lead co-treated with Chromium co-treated with Polychlorinated Biphenyls co-treated with the compound] affects the activity of CAT protein (PMID 15642630)
- [Polychlorinated Biphenyls co-treated with the compound] affects the activity of SOD1 protein (PMID 15642630)
- [Zinc co-treated with Copper co-treated with Lead co-treated with Chromium co-treated with Polychlorinated Biphenyls co-treated with the compound] affects the activity of SOD1 protein (PMID 15642630)
- [Polychlorinated Biphenyls co-treated with the compound] affects the activity of SOD2 protein (PMID 15642630)
- [Zinc co-treated with Copper co-treated with Lead co-treated with Chromium co-treated with Polychlorinated Biphenyls co-treated with the compound] affects the activity of SOD2 protein (PMID 15642630)

Compound: DDT (MeSH D003634)
